YCR024C-B (SGD:S000028818)
GO-CAM causal activity model. Organism: Saccharomyces cerevisiae S288C.

Annotated activities:
- YCR024C-B has no recorded biological process [GO_REF:0000015]
- YCR024C-B has no recorded molecular function [GO_REF:0000015]
Other statements:
- YCR024C-B (active in cytosol) [PMID 40704575]